A KEGG ortholog group

## Functional classification
  KEGG Orthology (KO) > Brite Hierarchies > Protein families: signaling and cellular processes > Transporters
  Transporters > Solute carrier family (SLC) > SLC37: Sugar-phosphate/phosphate exchanger
  Transporters > Major facilitator superfamily (MFS) > Phosphate and organophosphate transporters > Organophosphate:Pi antiporter (OPA) family

Name of this ortholog: MFS transporter, OPA family, solute carrier family 37 (glycerol-3-phosphate transporter), member 3
KEGG ortholog K03447
Symbol: SLC37A3

## Genes in model organisms
  Homo sapiens (human): SLC37A3
  Mus musculus (house mouse): Slc37a3
  Caenorhabditis elegans (nematode): T10C6.6, T11G6.2, T11G6.3, T11G6.4
  Rattus norvegicus (rat): Slc37a3
  Danio rerio (zebrafish): slc37a3

## Cross-references
  TC: 2.A.1.4

## References
  Bartoloni L and Antonarakis SE. The human sugar-phosphate/phosphate exchanger family SLC37. Pflugers Arch 447:780-3 (2004) doi:10.1007/s00424-003-1105-0
